Subunit: MCM4
Organism: Homo sapiens

Complexes listed under this subunit:
1. MCM4-MCM6-MCM7 complex: MCM4, MCM7, MCM6 [CORUM, Compleat; PMID 9305914, 8631321]